abietic acid biosynthesis

Organisms with evidence: Salvia fruticosa, Picea abies, Pinus taeda, Selaginella moellendorffii, Abies grandis
Source: MetaCyc

Reaction steps:
1. geranylgeranyl diphosphate => (+)-copalyl diphosphate (EC 5.5.1.12; RXN-4861)
   enzyme: copalyl diphosphate synthase [Salvia fruticosa], encoded by CDS (A0A0A7RQ84)
   enzyme: (+)-copalyl diphosphate synthase [Picea abies], encoded by TPS-Iso (Q675L5); located in plastid
   enzyme: (+)-copalyl diphosphate synthase [Pinus taeda], encoded by TPS-LAS (Q50EK2)
   enzyme: ent-copalyl diphosphate synthase [Selaginella moellendorffii], encoded by CPSKSL1 (D8SAZ5), MDS (SELMODRAFT_450918)
   enzyme: (+)-copalyl diphosphate synthase [Abies grandis], encoded by gg-agi (Q38710)
   enzyme: (+)-copalyl diphosphate synthase [Picea abies], encoded by TPS-LAS (Q675L4)
2. (+)-copalyl diphosphate => diphosphate + abieta-7,13-diene (EC 4.2.3.18; 4.2.3.18-RXN)
   enzyme: abietadiene synthase [Abies grandis], encoded by gg-agi (Q38710)
   enzyme: abietadiene synthase [Pinus taeda], encoded by TPS-LAS (Q50EK2)
   enzyme: abietadiene synthase [Picea abies], encoded by TPS-LAS (Q675L4)
3. abieta-7,13-diene + oxygen + a reduced [NADPH-hemoprotein reductase] => abieta-7,13-dien-18-ol + H2O + an oxidized [NADPH-hemoprotein reductase] (EC 1.14.14.144; RXN-8507)
   enzyme: abieta-7,13-diene hydroxylase, gene not recorded (protein abietadiene hydroxylase); inhibited by ancymidol, metyrapone, carbon monoxide
4. abieta-7,13-dien-18-ol + a reduced [NADPH-hemoprotein reductase] + oxygen => abieta-7,13-dien-18,18-diol + an oxidized [NADPH-hemoprotein reductase] + H2O (EC 1.14.13.109; RXN-8508)
   enzyme: abietadienol hydroxylase [Pinus taeda], encoded by CYP720B1 (Q50EK6)
5. abieta-7,13-dien-18,18-diol => abieta-7,13-diene-18-al + H2O (RXN-8509; spontaneous)
   enzyme: abietadiene-diol hydrolase [Pinus taeda], encoded by CYP720B1 (Q50EK6)
6. abieta-7,13-diene-18-al + a reduced [NADPH-hemoprotein reductase] + oxygen => abieta-7,13-diene-18-oate + an oxidized [NADPH-hemoprotein reductase] + H2O + H+ (EC 1.14.13; RXN-8510)
   enzyme: abietadienol hydroxylase [Pinus taeda], encoded by CYP720B1 (Q50EK6)
7. abieta-7,13-diene-18-al + H2O + NAD+ => abieta-7,13-diene-18-oate + NADH + 2 H+ (EC 1.2.1.74; RXN-10624)
   enzyme: abieta-7,13-dien-18-al dehydrogenase, gene not recorded (protein abietadienal dehydrogenase)
   follows step 5

Genes (7): CDS, TPS-Iso, TPS-LAS, CPSKSL1, gg-agi, MDS, CYP720B1

Identifier: PWY-5411
Pathway class: Resin Acid Biosynthesis
Part of: superpathway of diterpene resin acids biosynthesis
Expected taxonomic range: Coniferales
Expected taxonomic range: Pinidae
